5,6-dimethylbenzimidazole biosynthesis (PWY-5523)

Organism: Pseudomonas aeruginosa PAO1
Source: PAMDB

Proteins:
NADH-dependent FMN reductase MsuE (msuE, PA2357); Riboflavin biosynthesis protein ribF (ribF, PA4561)

Metabolites:
Hydrogen ion; ATP; ADP; Oxygen; dialurate; 5,6-dimethylbenzimidazole; D-erythrose 4-phosphate; riboflavin; FMN; FMNH(2)